Organism: Deinococcus radiodurans (strain ATCC 13939 / DSM 20539 / JCM 16871 / CCUG 27074 / LMG 4051 / NBRC 15346 / NCIMB 9279 / VKM B-1422 / R1)

Sub-pathway: UDP from UMP (UMPK route)
Step 1 of 1: Uridylate kinase, gene pyrH (DR_1511), UniProt Q9RU81, EC 2.7.4.22
  UMP + ATP = UDP + ADP [RHEA:24400]
  Regulation: Allosterically activated by GTP. Inhibited by UTP.
  Location: Cytoplasm
  Evidence for the pathway: by sequence model

Sub-pathway: CTP from UDP
Step 2 of 2: CTP synthase, gene pyrG (DR_1573), UniProt Q9RU23, EC 6.3.4.2
  UTP + L-glutamine + ATP + H2O = CTP + L-glutamate + ADP + phosphate + 2 H(+) [RHEA:26426]
  L-glutamine + H2O = L-glutamate + NH4(+) [RHEA:15889]
  UTP + NH4(+) + ATP = CTP + ADP + phosphate + 2 H(+) [RHEA:16597]
  Regulation: Allosterically activated by GTP, when glutamine is the substrate; GTP has no effect on the reaction when ammonia is the substrate. The allosteric effector GTP functions by stabilizing the protein conformation that binds the tetrahedral intermediate(s) formed during glutamine hydrolysis. Inhibited by the product CTP, via allosteric rather than competitive inhibition.
  Function: Catalyzes the ATP-dependent amination of UTP to CTP with either L-glutamine or ammonia as the source of nitrogen. Regulates intracellular CTP levels through interactions with the four ribonucleotide triphosphates.
  Evidence for the pathway: by sequence model

Pathway: CTP biosynthesis via de novo pathway (pyrimidine metabolism) in Deinococcus radiodurans (strain ATCC 13939 / DSM 20539 / JCM 16871 / CCUG 27074 / LMG 4051 / NBRC 15346 / NCIMB 9279 / VKM B-1422 / R1).
